MNXR203798: reaction in the MetaNetX namespace

Reaction: acetyl-CoA (MNXM1104266) + an L-alpha-amino acid (MNXM381) = an N-acetyl-L-alpha-amino acid (MNXM1561577) + CoA (MNXM727276)
Not balanced or not checked.
Compounds:
- acetyl-CoA (MNXM1104266; chebi:57288), C23H34N7O17P3S, charge -4, SMILES CC(=O)SCCNC(=O)CCNC(=O)[C@H](O)C(C)(C)COP(=O)([O-])OP(=O)([O-])OC[C@H]1O[C@@H](N2C=NC3=C2N=CN=C3N)[C@H](O)[C@@H]1OP(=O)([O-])[O-]
- an L-alpha-amino acid (MNXM381; chebi:59869), C2H4NO2*, charge 0, SMILES [*][C@H]([NH3+])C(=O)[O-]
- an N-acetyl-L-alpha-amino acid (MNXM1561577; chebi:233443), C4H5NO3*, charge -1, SMILES [*][C@H](NC(C)=O)C(=O)[O-]
- CoA (MNXM727276; chebi:57287), C21H32N7O16P3S, charge -4, SMILES CC(C)(COP(=O)([O-])OP(=O)([O-])OC[C@H]1O[C@@H](N2C=NC3=C2N=CN=C3N)[C@H](O)[C@@H]1OP(=O)([O-])[O-])[C@@H](O)C(=O)NCCC(=O)NCCS

The same reaction in each source database:
- Rhea 83863: an L-alpha-amino acid + acetyl-CoA = an N-acetyl-L-alpha-amino acid + CoA + H(+)
